Data on one enzyme class from the literature (BRENDA)
Natural substrates and products in Cucumis sativus: trans-cinnamate + NADPH + O2 -> 2-hydroxycinnamate + NADP+ + H2O [Czichi 1977]
Cofactors in Cucumis sativus: NADPH [Czichi 1977]
Activators (+) in Cucumis sativus: white light treatment for 200 min leads to 50% activation [Czichi 1977]; sulfonic acid (700% activation at 0.003%) [Czichi 1977]; Triton X-100 (700% activation at 0.025%) [Czichi 1977]
Inhibitors (-) in Cucumis sativus: KCN (70% inhibition at 10 mM) [Czichi 1977]; UV-light treatment for 200 min leads to 30% inhibition [Czichi 1977]; Triton X-100 (concentration higher than 0.5% deactivates the enzyme) [Czichi 1977]
Localisation in Cucumis sativus: chloroplast (predominantly, chloroplast membrane) [Czichi 1977]
Source tissue in Cucumis sativus: cotyledon [Czichi 1977]
Natural substrates and products in Melilotus albus: trans-cinnamate + NADPH + O2 -> 2-hydroxycinnamate + NADP+ + H2O [Gestetner 1974]
Cofactors in Melilotus albus: NADH (less effective than NADPH) [Gestetner 1974]; NADPH [Gestetner 1974]
Activators (+) in Melilotus albus: glucose 6-phosphate (400% activation at 4 mM) [Gestetner 1974]
Specific activity in Melilotus albus: 0.0004 µmol/min/mg (supernatant activity) [Gestetner 1974]
Localisation in Melilotus albus: membrane (lamellar, 50% of the hydroxylase activity) [Gestetner 1974]
Source tissue in Melilotus albus: leaf [Gestetner 1974]
pH optimum in Melilotus albus: 7 [Gestetner 1974]

Enzyme: EC 1.14.13.14: trans-cinnamate 2-monooxygenase.
Synonyms: cinnamate 2-hydroxylase, cinnamate 2-monooxygenase, cinnamic 2-hydroxylase, cinnamic acid 2-hydroxylase, trans-cinnamic acid 2-hydroxylase
KEGG pathways: Biosynthesis of secondary metabolites; Microbial metabolism in diverse environments; Phenylalanine metabolism
MetaCyc pathways: coumarin biosynthesis (via 2-coumarate)
Protein in Cucumis sativus: cucumber [Czichi 1977]
Protein in Melilotus albus: studied in [Gestetner 1974]

References:
[Czichi 1977] Czichi, U.; Kindl, H. Phenylalanine ammonia lyase and cinnamic acid hydroxylases as assembled consecutive enzymes on microsomal membranes of cucumber cotyledons: cooperation and subcellular distribution (1977), Planta, 134, 133-143.
[Gestetner 1974] Gestetner, B.; Conn, E.E. The 2-hydroxylation of trans-cinnamic acid by chloroplasts from Melilotus alba Desr (1974), Arch. Biochem. Biophys., 163, 617-624.